Regulator: NFKB1 (nuclear factor kappa B subunit 1) (part 7 of 7)
Species: Homo sapiens
Database: CollecTRI2
Regulator class: DNA-binding transcription factor
Content: signed links from curated resources and from text mining of abstracts (ExTRI2); counts in brackets are statements of an increase or a decrease

Repressed targets, continued:
- OTUD7B (OTU deubiquitinase 7B): ExTRI2 (1 up, 1 down); PMID 25907801, 32748687, 26928365
- OVOL2: ExTRI2; PMID 35346238
- P4HA1: ExTRI2 (0 up, 2 down); PMID 27120457
- P4HB: ExTRI2; PMID 30968152
- PADI4 (peptidyl arginine deiminase 4): ExTRI2, NTNU Curated (1 up, 4 down); PMID 24140127, 24198657
- PAGR1: ExTRI2; PMID 23297421, 9336467
- PARD3: ExTRI2; PMID 24244864
- PARP10: ExTRI2; PMID 32060423
- PAX2: ExTRI2 (1 up, 1 down); PMID 22677559, 23437124
- PCK1: ExTRI2 (0 up, 2 down); PMID 21406501
- PCK2: ExTRI2 (0 up, 5 down); PMID 10913132, 20137375, 36358633
- PCYT1A: ExTRI2 (0 up, 2 down); PMID 20661636
- PCYT2: ExTRI2, TRRUST (1 up, 2 down); PMID 18583706, 36379282
- PDCD4: ExTRI2, GOA (5 up, 7 down); PMID 24676391, 24237305, 23597671, 34613548, 31974197, 31042008, 34249905, 27533779 and 5 more
- PDE3B: ExTRI2 (0 up, 2 down); PMID 26038580
- PDK1: ExTRI2 (1 up, 1 down); PMID 31461649, 33648290, 19779850, 36963369
- PDK4: ExTRI2, TRRUST (0 up, 7 down); PMID 21625432, 37695914
- PDPN: ExTRI2 (1 up, 2 down); PMID 31270434, 28122639, 21939555
- PDZK1: ExTRI2; PMID 30632646
- PEBP1: ExTRI2 (2 up, 10 down); PMID 20370618, 34945007, 19633685, 19843864, 22224671, 18477483, 24655025, 20933602 and 4 more
- PGR: ExTRI2 (3 up, 2 down); PMID 16339279, 27500900, 8626413
- PHEX: ExTRI2 (0 up, 4 down); PMID 20817730, 30440055
- PHLDA1: ExTRI2 (4 up, 1 down); PMID 24954507
- PHLPP2: ExTRI2; PMID 34394827
- PIAS1: ExTRI2 (1 up, 1 down); PMID 31784083, 28276104
- PINX1: ExTRI2 (0 up, 3 down); PMID 29017500, 31027734
- PKHD1: ExTRI2; PMID 21300060
- PLAT: ExTRI2 (2 up, 4 down); PMID 16879221, 18502475, 15207722, 15254653
- PLEKHA7: ExTRI2 (0 up, 2 down); PMID 36823376
- PLP1: ExTRI2; PMID 23880092
- PON2: ExTRI2 (2 up, 2 down); PMID 19401157, 36249275
- PPARA: ExTRI2, NTNU Curated (0 up, 5 down); PMID 20054868, 17276423, 23141142
- PPARD: ExTRI2 (1 up, 3 down); PMID 18037904, 21625432, 22683888, 29416623
- PPARG (peroxisome proliferator activated receptor gamma): ExTRI2 (8 up, 19 down); PMID 31953228, 16155293, 14646597, 38201894, 18422969, 22056382, 30530769, 23684777 and 18 more
- PPARGC1A: ExTRI2 (5 up, 19 down); PMID 23563317, 19038972, 17003343, 37237941, 27616627, 21625432, 23342071, 26535995 and 12 more
- PPIG: ExTRI2, TRRUST; PMID 19928584, 19505191
- PPM1A (protein phosphatase, Mg2+/Mn2+ dependent 1A): ExTRI2; PMID 19723087
- PPP2CB: ExTRI2 (0 up, 4 down); PMID 26761431
- PPP3CC: ExTRI2; PMID 37660994
- PPP6C: ExTRI2; PMID 26138368
- PRDX1: ExTRI2 (2 up, 2 down); PMID 18070609, 24904997, 19941984, 25162226
- PRDX4: ExTRI2; PMID 30968152
- PRDX6 (peroxiredoxin 6): ExTRI2 (0 up, 6 down); PMID 27554973, 17382207, 26647763, 23364261, 21472329, 19553668
- PRKN: NTNU Curated; PMID 21858193
- PROCR (protein C receptor): ExTRI2 (1 up, 1 down); PMID 19620400, 28538400
- PRSS50: ExTRI2; PMID 25399078
- PRX: ExTRI2; PMID 21472329
- PSD4: ExTRI2 (0 up, 2 down); PMID 33932127
- PSEN1: ExTRI2 (1 up, 2 down); PMID 25667085, 29352484, 22654105
- PSEN2 (presenilin 2): ExTRI2; PMID 22654105, 27177724
- PSENEN: ExTRI2 (0 up, 3 down); PMID 29899688, 22654105
- PTEN: ExTRI2, TRRUST (25 up, 33 down); PMID 17334236, 19940030, 31896494, 30977354, 14729949, 28823542, 19047050, 22509484 and 33 more
- PTGER4: ExTRI2, TRRUST (1 up, 1 down); PMID 23300802, 31247335
- PTGIS: ExTRI2; PMID 36327673
- PTPRC: ExTRI2 (1 up, 1 down); PMID 24345324
- PVALB: ExTRI2; PMID 21378588
- PXN: ExTRI2 (1 up, 1 down); PMID 25873394, 26940200
- QKI: ExTRI2 (0 up, 2 down); PMID 29240254
- RAF1: ExTRI2; PMID 19723087, 25607597
- RAG1: ExTRI2; PMID 25312244
- RASSF1: ExTRI2 (0 up, 2 down); PMID 17099724, 25628919
- RASSF6: ExTRI2; PMID 23363221
- RBM24: ExTRI2; PMID 34558639
- RBP4: ExTRI2; PMID 23460908
- RBPJ: ExTRI2; PMID 36009586
- RECK: ExTRI2 (0 up, 3 down); PMID 31862399, 26026961, 37830075
- RELA: ExTRI2 (1 up, 3 down); PMID 21189258, 21196337, 15051419, 25860612, 19965984, 10649441
- REPS2: TRRUST; PMID 15184881
- RETN: ExTRI2; PMID 31645609
- RGS10: ExTRI2 (0 up, 3 down); PMID 34339853
- RHO: ExTRI2 (1 up, 1 down); PMID 31935734, 25048039
- RIPK3: ExTRI2; PMID 34153072
- RND3: ExTRI2 (0 up, 3 down); PMID 30009823
- RNF11: ExTRI2; PMID 22684508
- RNF146: ExTRI2; PMID 28287403
- RNF187: ExTRI2 (1 up, 1 down); PMID 27259582
- RNGTT: ExTRI2; PMID 21237253
- RUNX2 (RUNX family transcription factor 2): ExTRI2 (7 up, 9 down); PMID 35795373, 25498523, 20573686, 33318875, 31487049, 29434762, 26208651, 19414075 and 11 more
- RXRA: ExTRI2 (2 up, 1 down); PMID 26898458, 18334180
- S1PR2: ExTRI2; PMID 29458005
- SATB2: ExTRI2 (0 up, 3 down); PMID 29435145
- SCN5A: ExTRI2; PMID 33911193
- SCNN1G: ExTRI2 (0 up, 2 down); PMID 27522653
- SCX: ExTRI2; PMID 30825206
- SELP: ExTRI2, NTNU Curated (1 up, 2 down); PMID 9488441, 9545354, 7559449
- SERPINA3: ExTRI2, TRRUST, TFactS, DoRothEA_A (1 up, 3 down); PMID 11027208, 8863511, 11466367
- SERPINB5 (serpin family B member 5): ExTRI2 (1 up, 1 down); PMID 22780967, 19728335, 21856005, 17458898, 22042369
- SFTPD: ExTRI2; PMID 32057894, 25919455
- SH2D1A: ExTRI2 (1 up, 2 down); PMID 18832568, 17627615, 16002423
- SHBG: ExTRI2; PMID 22301786
- SIGIRR: ExTRI2 (1 up, 1 down); PMID 33945104, 31812341
- SIM2: ExTRI2 (0 up, 2 down); PMID 31783895
- SIRT1: ExTRI2 (8 up, 22 down); PMID 23870485, 25311745, 22683888, 32852406, 31023999, 33785094, 29328070, 29084443 and 20 more
- SIRT3: ExTRI2 (1 up, 1 down); PMID 37820280, 26141949
- SLC12A5: ExTRI2; PMID 27818163
- SLC18A3: ExTRI2; PMID 34354132
- SLC22A2: ExTRI2 (0 up, 2 down); PMID 35059420
- SLC23A1: ExTRI2 (0 up, 3 down); PMID 30285481, 29631379
- SLC25A4: ExTRI2 (0 up, 3 down); PMID 28317877, 12738797, 17761891
- SLC25A5: ExTRI2 (0 up, 3 down); PMID 35530146
- SLC26A3: ExTRI2 (0 up, 4 down); PMID 37573425, 28823863
- SLC28A1: ExTRI2; PMID 22580602
- SLC29A2: ExTRI2; PMID 23590299
- SLC2A4: ExTRI2 (3 up, 11 down); PMID 16024167, 23462193, 25123536, 33850540, 31618665, 25834641, 26453063, 22735681 and 2 more
- SLC6A2: ExTRI2; PMID 22407736
- SLC9A2: ExTRI2, TRRUST (0 up, 3 down); PMID 11254504, 20722069
- SLCO1A2: ExTRI2 (0 up, 3 down); PMID 29549185
- SLPI: ExTRI2 (0 up, 2 down); PMID 11279141, 25056659
- SMAD1 (SMAD family member 1): ExTRI2; PMID 20006586
- SMG1: ExTRI2; PMID 21627972
- SMN1: ExTRI2 (1 up, 1 down); PMID 28808928, 36619669
- SMOC2: ExTRI2 (1 up, 1 down); PMID 25915847, 33835671
- SMURF2: ExTRI2 (1 up, 2 down); PMID 27105133, 23690607, 22330342, 32391436
- SOCS1: ExTRI2 (7 up, 7 down); PMID 21593151, 36832783, 30075008, 34986898, 29079998, 21806946, 32614806, 31208297 and 5 more
- SOX18: ExTRI2 (0 up, 10 down); PMID 29115856, 24269235, 35991176
- SP1: NTNU Curated; PMID 18769160
- SP7: ExTRI2 (1 up, 1 down); PMID 34764323, 19414075, 30536618, 16410254
- SPIC: ExTRI2 (1 up, 1 down); PMID 32610126
- SPRY2: ExTRI2 (1 up, 1 down); PMID 26026961, 32160544
- SPTA1: ExTRI2; PMID 16732314
- SPTLC1: ExTRI2; PMID 33612070
- SREBF2: ExTRI2 (1 up, 1 down); PMID 24360166, 35959888
- SRI: ExTRI2; PMID 33930463
- SRXN1: ExTRI2 (1 up, 1 down); PMID 19747488, 20826812, 26026609
- ST6GAL2: ExTRI2; PMID 19768537
- STEAP2: ExTRI2; PMID 25371717
- STK40: ExTRI2; PMID 23233723
- SYNPO: ExTRI2; PMID 31811410
- SYVN1: ExTRI2; PMID 26536657
- TAS2R14: ExTRI2; PMID 17641275
- TAX1BP1: ExTRI2; PMID 37393841
- TCF7L2: ExTRI2; PMID 30245464
- TET1: ExTRI2 (1 up, 1 down); PMID 29938218, 37016382
- TFAP2A: ExTRI2 (0 up, 2 down); PMID 24569592, 23686584
- TFF1: ExTRI2, TRRUST (2 up, 1 down); PMID 17565651, 34058470
- TFPI: ExTRI2 (0 up, 3 down); PMID 19169266, 25303460, 19631649
- TGFBI: ExTRI2 (1 up, 1 down); PMID 20863486, 35267594
- TGFBR1: ExTRI2; PMID 29669252
- TGFBR2: ExTRI2 (2 up, 6 down); PMID 28275800, 28922909, 18053089, 17763417, 34889901
- TGFBR3: ExTRI2; PMID 23322721
- THBD: ExTRI2, TRRUST, TFactS, SIGNOR, DoRothEA_A (2 up, 17 down); PMID 17211835, 22406829, 19333555, 28538400, 24886404, 25039491, 27082844, 19609862 and 2 more
- TICAM1: ExTRI2 (0 up, 2 down); PMID 29375693, 14960149, 19723087
- TIMP3: ExTRI2 (0 up, 2 down); PMID 29467412
- TIMP4: ExTRI2; PMID 33995548
- TJP2: ExTRI2; PMID 37761113
- TMBIM6 (transmembrane BAX inhibitor motif containing 6): ExTRI2; PMID 36250966
- TNFRSF10D: ExTRI2; PMID 17257681
- TNFRSF25: ExTRI2; PMID 26474284
- TNFSF4: ExTRI2, NTNU Curated (1 up, 1 down); PMID 23439304
- TNIP2: ExTRI2 (0 up, 4 down); PMID 15297189, 26928365, 35433535
- TOLLIP: ExTRI2 (1 up, 1 down); PMID 35164650, 25620076
- TOP2A: ExTRI2 (0 up, 2 down); PMID 31186688, 36799490
- TP63: ExTRI2 (0 up, 3 down); PMID 24127607, 22020940
- TP73: ExTRI2 (3 up, 3 down); PMID 12648451, 19763917, 18556456, 16953234, 20195489
- TRAF3: ExTRI2 (0 up, 2 down); PMID 18947405, 30226589, 28418082, 33194960, 31923566, 17692804
- TREM2: ExTRI2 (0 up, 2 down); PMID 32626964, 28303091, 28680398
- TRIB1: ExTRI2 (1 up, 3 down); PMID 20018842, 16614379, 35792272
- TRIB3: ExTRI2 (1 up, 2 down); PMID 12736262, 23637839, 36078052
- TRIM29 (tripartite motif containing 29): ExTRI2; PMID 27535224
- TRIM44: ExTRI2; PMID 34411455
- TRIM60: ExTRI2; PMID 21205214
- TSC22D3: ExTRI2 (0 up, 2 down); PMID 33045197, 20106524
- TUG1: ExTRI2 (1 up, 1 down); PMID 31912578, 31930775
- TXNIP: ExTRI2 (1 up, 1 down); PMID 33612104, 30336978
- TYRO3: ExTRI2; PMID 30429374
- UBE2C: ExTRI2 (1 up, 1 down); PMID 29268240
- VDAC3 (voltage dependent anion channel 3): ExTRI2; PMID 29378599
- VDR: ExTRI2 (1 up, 1 down); PMID 26322890, 20206692
- VHL: ExTRI2; PMID 21168458
- VPREB1: ExTRI2; PMID 11279141
- VPS26A: ExTRI2; PMID 35297035
- WFDC2: ExTRI2; PMID 34054511
- WNT4: ExTRI2; PMID 19732466, 37980502
- WT1: ExTRI2, TRRUST, DoRothEA_A (5 up, 3 down); PMID 11243407, 9572484, 35306537, 23142971, 23437124
- WTAP: ExTRI2; PMID 34329695
- WWOX (WW domain containing oxidoreductase): ExTRI2 (0 up, 2 down); PMID 25488911, 21115974
- YAP1: ExTRI2 (3 up, 2 down); PMID 33058278, 35210364, 28903400, 28923839
- ZBTB16: ExTRI2; PMID 22684508
- ZBTB7A (zinc finger and BTB domain containing 7A): ExTRI2; PMID 31271899, 29813070

Targets with no sign in the literature, given a positive sign by the database's default rules (390):
- ABCB7: ExTRI2; PMID 7715387
- ACKR1 (atypical chemokine receptor 1 (Duffy blood group)): ExTRI2; PMID 37153544
- ACO2: ExTRI2; PMID 28400269
- ACTR2: ExTRI2; PMID 33385400
- ADAMDEC1 (ADAM like decysin 1): ExTRI2; PMID 30352365
- ADORA2B: ExTRI2; PMID 22767505
- AEBP1 (AE binding protein 1): ExTRI2; PMID 37346046
- AGR2: ExTRI2; PMID 33059262, 17333165
- ALDH1A3: ExTRI2; PMID 36980923
- ALDH3A1: ExTRI2; PMID 10591537
- AMOTL1: ExTRI2; PMID 23793505
- ANO1: ExTRI2; PMID 25770012
- APOL1: ExTRI2; PMID 25100047
- ARID2: ExTRI2; PMID 33090288
- ARL6IP5: ExTRI2; PMID 24628733
- ASIC1: ExTRI2; PMID 32783140
- ATF1: ExTRI2; PMID 24763556
- ATRAID: ExTRI2; PMID 17387583
- ATXN7: ExTRI2; PMID 38216551
- AUH: ExTRI2; PMID 25280001
- AURKA: ExTRI2; PMID 23764397
- BAD: NTNU Curated; PMID 20596645
- BAG1: ExTRI2; PMID 11861406
- BCAT1: ExTRI2; PMID 23764397
- BCR (BCR activator of RhoGEF and GTPase): ExTRI2; PMID 10811867
- BLCAP: ExTRI2; PMID 29655784
- BMAL2 (basic helix-loop-helix ARNT like 2): ExTRI2; PMID 30210560
- BSND: ExTRI2; PMID 29659505
- BST1: ExTRI2, TRRUST, DoRothEA_A; PMID 9030974
- BTF3P11 (basic transcription factor 3 pseudogene 11): ExTRI2; PMID 19728335
- BUB1B: ExTRI2; PMID 23764397
- BUB3: ExTRI2; PMID 12242018
- C1QTNF3: ExTRI2; PMID 35196182
- C5: ExTRI2; PMID 20502630
- CA2 (carbonic anhydrase 2): ExTRI2; PMID 26506913
- CAB39: ExTRI2; PMID 28208713
- CALM1: ExTRI2; PMID 32114412
- CALM2: ExTRI2; PMID 24042015
- CAMK2D: ExTRI2; PMID 23616565
- CAMK2G: ExTRI2; PMID 33369192
- CARM1 (coactivator associated arginine methyltransferase 1): TRRUST; PMID 20462455
- CASP8: ExTRI2; PMID 34573120
- CBS: ExTRI2; PMID 36711154
- CCL26: ExTRI2; PMID 35537355
- CCNG2: ExTRI2; PMID 25359525, 16497877
- CCS: ExTRI2; PMID 32114412
- CD19: ExTRI2; PMID 23499737
- CD2: ExTRI2; PMID 11046028
- CD24: ExTRI2; PMID 23300877, 30726934, 36138855
- CD28: ExTRI2, TRRUST; PMID 16365455, 35625673, 20520640, 12896977
- CD79B: ExTRI2; PMID 29891112
- CDC25A (cell division cycle 25A): ExTRI2; PMID 10982822
- CDC42: ExTRI2; PMID 31957805
- CDCA7: ExTRI2; PMID 34339079
- CDK8 (cyclin dependent kinase 8): ExTRI2; PMID 31945608
- CDKN3: ExTRI2; PMID 19728335
- CEACAM3: ExTRI2; PMID 17687334, 26566868
- CEBPB: ExTRI2; PMID 25888547
- CENPC: ExTRI2; PMID 10828444
- CHAT: TFactS
- CHD1L (chromodomain helicase DNA binding protein 1 like): ExTRI2; PMID 34588420
- CHEK1: ExTRI2; PMID 23764397
- CHIAP1: ExTRI2; PMID 12414938
- CISD2: ExTRI2; PMID 33062068
- CLDN18 (claudin 18): ExTRI2; PMID 20554518
- CNKSR1: ExTRI2; PMID 20383191
- CNTN1: TFactS
- COL6A1: ExTRI2; PMID 33609307
- CREM: ExTRI2; PMID 12706857
- CRIM1: ExTRI2; PMID 32697067
- CRTAC1: ExTRI2; PMID 31999475
- CRTC2: ExTRI2; PMID 36445360
- CS: ExTRI2; PMID 21984552
- CTDSP1: ExTRI2; PMID 10967134
- CTSG: ExTRI2; PMID 32813288
- CUL4B: ExTRI2; PMID 29377600
- CYP17A1: ExTRI2; PMID 15024051
- CYP27B1: ExTRI2, TRRUST, DoRothEA_A; PMID 19928584, 19275551
- CYP4F2: ExTRI2; PMID 18235092
- DACH1: ExTRI2; PMID 27110300
- DAD1: ExTRI2; PMID 15342391, 10962577
- DBI: ExTRI2; PMID 20345851
- DCK: ExTRI2; PMID 30158986
- DCLK1: NTNU Curated; PMID 18230685
- DGKK: ExTRI2; PMID 36959535
- DIABLO: ExTRI2; PMID 30016782
- DLK1: ExTRI2; PMID 25893293
- DNM1L: ExTRI2; PMID 24610934
- DPYSL3: ExTRI2; PMID 29601651
- DROSHA: ExTRI2; PMID 20433755
- DSC3: ExTRI2; PMID 23652796
- DVL1: ExTRI2; PMID 30041403
- E2F6: ExTRI2; PMID 31508283
- E2F7: ExTRI2; PMID 20003503
- EFNA5: ExTRI2; PMID 26777211
- EIF5A: NTNU Curated; PMID 24491565
- EP300: ExTRI2; PMID 19502793
- EPHA8: ExTRI2; PMID 19843184
- EPHB4: ExTRI2; PMID 34539874
- EPHX2 (epoxide hydrolase 2): ExTRI2; PMID 29295935, 12466973
- EPS8: ExTRI2; PMID 31497346
- ERAP1: ExTRI2, TRRUST; PMID 20103633
- ERBB4: ExTRI2; PMID 37491357
- ERCC1: ExTRI2; PMID 36799490
- ERLIN1: ExTRI2; PMID 33385400
- F8: TRRUST, TFactS, DoRothEA_A; PMID 10959692
- FABP3: ExTRI2; PMID 36358633
- FADS2: ExTRI2; PMID 36358633
- FAIM: ExTRI2; PMID 22719951
- FAIM2: ExTRI2; PMID 31197610
- FAM177A1: ExTRI2; PMID 27488439
- FAP: ExTRI2; PMID 34035230
- FBN1: ExTRI2; PMID 25844669
- FBXO10: ExTRI2; PMID 21252908
- FBXO9: ExTRI2; PMID 21249144
- FCGR3A: TFactS
- FDFT1: ExTRI2; PMID 36358633
- FERMT2: ExTRI2; PMID 32194307
- FGF7: ExTRI2, TRRUST; PMID 9869450
- FHL3: ExTRI2; PMID 25659096
- FIRRE: ExTRI2; PMID 28993514
- FN3K: ExTRI2; PMID 16037310
- FN3KRP: ExTRI2; PMID 16037310
- FSTL3 (follistatin like 3): ExTRI2; PMID 17395406
- FZD8: ExTRI2; PMID 28276104
- GALR1: ExTRI2; PMID 10430606
- GCG: ExTRI2; PMID 32771559
- GJB1: ExTRI2; PMID 1322820
- GJB6: ExTRI2; PMID 19047647
- GNB4: ExTRI2; PMID 37016382
- GNLY: ExTRI2, TFactS; PMID 12460196
- GNRH2: ExTRI2; PMID 17451432
- GOT2: ExTRI2; PMID 29666362
- GPC4: ExTRI2; PMID 37492748
- GPR33: ExTRI2; PMID 20399748
- GPRIN1: ExTRI2; PMID 34805531
- GRIA2: ExTRI2; PMID 32488348
- GRM5: ExTRI2; PMID 12783878
- GSK3A: ExTRI2, TRRUST; PMID 11579131, 23547054
- GSTM1: ExTRI2; PMID 36303295
- GUCY1A1: ExTRI2; PMID 32374672
- GZMA: ExTRI2; PMID 12700414
- H19: ExTRI2; PMID 33979709, 36463340, 33093650
- HAX1: ExTRI2, TRRUST; PMID 19679660
- HBE1: ExTRI2; PMID 11942414
- HDAC1: ExTRI2, TRRUST; PMID 23027620, 32528830
- HDAC11: ExTRI2; PMID 28584078
- HDAC3: ExTRI2; PMID 27371876
- HDAC4: ExTRI2; PMID 31492495
- HERC5: ExTRI2; PMID 15331633, 20590663
- HES5: ExTRI2; PMID 18354251
- HLA-DQA1: ExTRI2; PMID 8428769
- HMBOX1: ExTRI2; PMID 35222701
- HMGA1: ExTRI2; PMID 25572145
- HMGB2: ExTRI2; PMID 30886640
- HMGCS1: ExTRI2; PMID 34626855
- HPGDS: ExTRI2; PMID 16704919
- HPRT1: ExTRI2; PMID 25043302
- HSP90AB1 (heat shock protein 90 alpha family class B member 1): ExTRI2; PMID 29254296
- IDH3A: ExTRI2; PMID 28400269
- IFNGR2: ExTRI2; PMID 16888033
- IFNL2: ExTRI2; PMID 36189352
- IFNL4: ExTRI2; PMID 26684959
- IGBP1: ExTRI2; PMID 24357726
- IGF2BP2: ExTRI2, TRRUST; PMID 17426251
- IGFBP1: ExTRI2; PMID 27315566
- IGFBP5: ExTRI2; PMID 37215564
- IGKV2D-29: ExTRI2; PMID 17082635
- IL12RB1: ExTRI2; PMID 25919455
- IL13RA2: ExTRI2; PMID 29415988
- IL16 (interleukin 16): ExTRI2; PMID 16924235
- IL26: ExTRI2; PMID 29780024
- IL4I1: ExTRI2; PMID 30419821
- ING2: ExTRI2; PMID 19437536
- IQGAP2: ExTRI2; PMID 27401546
- ITGAX: TRRUST; PMID 7678251
- ITPKC: ExTRI2; PMID 31083674
- JAG2: ExTRI2; PMID 10662552, 23690290
- JAK2 (Janus kinase 2): ExTRI2; PMID 22836752
- JMJD8: ExTRI2; PMID 31152315
- KEAP1: ExTRI2; PMID 32768707
- KIF15: ExTRI2; PMID 33011740
- KIFBP: NTNU Curated; PMID 18727915
- KLKB1: TFactS
- KMT2A: ExTRI2; PMID 28733487
- KPNA3: ExTRI2; PMID 32320654
- KRT35: ExTRI2; PMID 18021261
- LCN1: ExTRI2; PMID 9427546
- LHX2: ExTRI2; PMID 26952977
- LIFR: ExTRI2; PMID 20511707
- LIMK2 (LIM domain kinase 2): ExTRI2; PMID 31695759
- LINC-PINT: ExTRI2; PMID 34405442
- LINC00092 (long independently transcribed non-coding RNA 92): ExTRI2; PMID 33126385
- LIPC: ExTRI2; PMID 35252551
- LOXL1: ExTRI2; PMID 30461130
- LY75 (lymphocyte antigen 75): ExTRI2; PMID 25280001
- MAF: ExTRI2; PMID 32768707
- MAP2K1: ExTRI2; PMID 16448710
- MAP2K3: ExTRI2; PMID 20223820
- MAP3K3: ExTRI2; PMID 30628663, 22214923, 31182739
- MCM8: ExTRI2; PMID 34131285
- MCU: ExTRI2; PMID 37163369
- MFN2: ExTRI2; PMID 29880838, 24610934
- MICB: ExTRI2; PMID 36754452
- MIPEP: ExTRI2; PMID 10783257
- MIR1286: ExTRI2; PMID 24418602
- MIR130B (microRNA 130b): ExTRI2; PMID 27391066
- MIR136: ExTRI2; PMID 26329426
- MIR146B: ExTRI2; PMID 25598707
- MIR200B: ExTRI2; PMID 26433127, 36499626
- MIR216A: ExTRI2; PMID 33786633
- MIR219A1: ExTRI2; PMID 24418602
- MIR2467: ExTRI2; PMID 24418602
- MIR2909: ExTRI2; PMID 30807577
- MIR3200: ExTRI2; PMID 24418602
- MIR4287: ExTRI2; PMID 29806389
- MIR4454: ExTRI2; PMID 24418602
- MIR449C: ExTRI2; PMID 24418602
- MIR4525: ExTRI2; PMID 37175530
- MIR502: ExTRI2; PMID 24418602
- MIR518D: ExTRI2; PMID 33123597
- MIR526B: ExTRI2; PMID 25733698
- MIR574: ExTRI2; PMID 32217689
- MIR744: ExTRI2; PMID 25692136
- MIR95: ExTRI2; PMID 29584810
- MR1: NTNU Curated; PMID 15494508
- MS4A2: ExTRI2; PMID 17210719
- MSH6: ExTRI2; PMID 11746986
- MSX1: TFactS
- MTA2: ExTRI2; PMID 32816854
- MZB1: ExTRI2; PMID 35653494
- NAPA: ExTRI2; PMID 21945668
- NCAPG (non-SMC condensin I complex subunit G): ExTRI2; PMID 32892947
- NF2: ExTRI2; PMID 26840621
- NFE2L3: ExTRI2; PMID 31693889
- NFIL3: ExTRI2; PMID 25280001
- NID1: ExTRI2; PMID 25844669
- NOL3 (nucleolar protein 3): TFactS
- NOXO1: ExTRI2; PMID 30700829
- NPAS2: ExTRI2; PMID 30210560
- NR1H2: ExTRI2; PMID 10675617
- NR4A3: ExTRI2; PMID 16339277
- OAS3: ExTRI2; PMID 32892947
- ONECUT1: ExTRI2; PMID 37941991
- OPRL1: ExTRI2; PMID 30665329
- P2RY2: ExTRI2; PMID 19734210, 22742194
- PABPC1: ExTRI2; PMID 29254296
- PADI1: ExTRI2, HTRI; PMID 20596086
- PAX5: ExTRI2; PMID 22544702
- PC: ExTRI2; PMID 11425285
- PCDHAC2: ExTRI2; PMID 31083674
- PCGF2: ExTRI2; PMID 15470680
- PDAP1: ExTRI2; PMID 12003967
- PDCD11: ExTRI2; PMID 31056253
- PDE7A (phosphodiesterase 7A): TRRUST, DoRothEA_A; PMID 12737631
- PDIK1L: ExTRI2; PMID 29085386
- PDYN: ExTRI2; PMID 7968369
- PELP1: ExTRI2; PMID 34774800
- PER2: ExTRI2; PMID 30343691
- PGLYRP3: ExTRI2; PMID 21176858
- PHOX2B: ExTRI2; PMID 25882494
- PIEZO1: ExTRI2; PMID 37891953, 37983931
- PIK3R2: ExTRI2; PMID 27182285
- PLK2: ExTRI2; PMID 36646704, 31902745
- PLK4: ExTRI2; PMID 23974100
- PMVK: ExTRI2; PMID 28208713
- PNOC: ExTRI2; PMID 30665329
- POLK: ExTRI2; PMID 16218959
- PPP1R15A: ExTRI2; PMID 16497877
- PPP2R1A: ExTRI2; PMID 21889517, 23555712
- PRDM9: ExTRI2; PMID 36005299
- PRKCB: ExTRI2; PMID 28115366
- PSG6: NTNU Curated; PMID 11673260
- PSMA6: ExTRI2; PMID 21249144
- PSMB10: ExTRI2, TRRUST; PMID 18694960
- PSMB4 (proteasome 20S subunit beta 4): ExTRI2; PMID 26439929
- PSMC4: ExTRI2; PMID 21249144
- PSMD10: ExTRI2; PMID 32960116
- PSME2: ExTRI2; PMID 15944286
- PSMG4: ExTRI2; PMID 21249144
- PTP4A3: ExTRI2; PMID 36336860
- PTPA (protein phosphatase 2 phosphatase activator): TFactS
- PTPN13 (protein tyrosine phosphatase non-receptor type 13): ExTRI2, TRRUST, DoRothEA_A; PMID 11696979, 16306044, 21176871, 20590663
- PWAR1: ExTRI2; PMID 21169414
- RAB23: ExTRI2; PMID 32096149
- RAB27A: ExTRI2; PMID 27556511
- RAC3 (Rac family small GTPase 3): ExTRI2; PMID 24918060
- RALA (RAS like proto-oncogene A): ExTRI2; PMID 19726185
- RAN (RAN, member RAS oncogene family): ExTRI2; PMID 37392675
- RAP2B: ExTRI2; PMID 20719111
- RAPSN: ExTRI2; PMID 20720118
- RARB: ExTRI2; PMID 25628919
- RENBP: ExTRI2; PMID 32413483
- RGN: ExTRI2; PMID 25394676
- RGS12: ExTRI2; PMID 32512384
- RHBDF2: ExTRI2; PMID 33335915
- RHOH: ExTRI2; PMID 11861406
- RIPK4: ExTRI2; PMID 19818768
- RMDN3 (regulator of microtubule dynamics 3): ExTRI2; PMID 32518680
- ROBO1: ExTRI2; PMID 22772332, 26019213, 25947198
- RRAD: ExTRI2; PMID 30391675, 30419821
- RRM2: NTNU Curated; PMID 11978967
- RRM2B: TRRUST, TFactS, DoRothEA_A; PMID 11978967
- S100G: NTNU Curated; PMID 17825480
- S1PR3: ExTRI2; PMID 34661148
- S1PR5: ExTRI2; PMID 32606966
- SATB1 (SATB homeobox 1): ExTRI2; PMID 31001272
- SECTM1: ExTRI2; PMID 21749909
- SELL: ExTRI2; PMID 35625673, 16792588
- SEMA6A: ExTRI2; PMID 36358633
- SERPINB4: ExTRI2; PMID 36791109
- SERPIND1: ExTRI2; PMID 31637210
- SETD1A: ExTRI2; PMID 37821650
- SETD4: ExTRI2; PMID 31376731
- SETD6: ExTRI2; PMID 32228251
- SIRT2: ExTRI2; PMID 16211212
- SKA2: ExTRI2; PMID 30906829
- SKP1 (S-phase kinase associated protein 1): ExTRI2; PMID 36592647
- SLC11A2: ExTRI2; PMID 22666436, 17262811
- SLC15A4: ExTRI2; PMID 24091983
- SLC1A5: ExTRI2; PMID 36176909
- SLC24A1 (solute carrier family 24 member 1): ExTRI2; PMID 28813704
- SLC25A37 (solute carrier family 25 member 37): ExTRI2; PMID 29658079
- SLC2A5: ExTRI2; PMID 18466468
- SLC41A2: ExTRI2; PMID 29658079
- SLC4A4: NTNU Curated; PMID 22243239
- SLC6A4: ExTRI2; PMID 10673778, 9326263
- SLC9B2: ExTRI2; PMID 29658079
- SMC4 (structural maintenance of chromosomes 4): TFactS
- SPARC: ExTRI2; PMID 27216153
- SPECC1 (sperm antigen with calponin homology and coiled-coil domains 1): ExTRI2; PMID 34858407
- SPRR2A: TFactS
- STARD10: ExTRI2; PMID 35959888
- STOM: ExTRI2; PMID 8825639
- SUCLA2: ExTRI2; PMID 28400269
- SVEP1: ExTRI2; PMID 22265959
- TAPBP: ExTRI2, TRRUST; PMID 18694960
- TBL1XR1: ExTRI2; PMID 29891112, 31876003
- TBP: TRRUST; PMID 9023117
- TCF7: ExTRI2; PMID 35792753
- TCL1A: ExTRI2; PMID 16835233, 20590663
- TEK: ExTRI2; PMID 17053836, 22302838
- TES: ExTRI2; PMID 31853279
- TET2: ExTRI2; PMID 35256775
- TFDP1: ExTRI2; PMID 34658787, 37278925, 33093650
- TGFB3: ExTRI2; PMID 34117361
- THBS2: ExTRI2; PMID 9249061
- THRIL: ExTRI2; PMID 33979709
- TIPARP: ExTRI2; PMID 25828101
- TK1: ExTRI2; PMID 35578597
- TLR6: ExTRI2; PMID 22207688, 20520640
- TLX2: ExTRI2; PMID 28813704
- TMED2: ExTRI2; PMID 1690264
- TMED7: ExTRI2; PMID 24357726
- TMEM14A (transmembrane protein 14A): ExTRI2; PMID 37839105
- TNNC1: TFactS
- TP53BP2: ExTRI2; PMID 22719951
- TP53INP1: ExTRI2; PMID 17039268
- TRAPPC9: ExTRI2; PMID 15951441
- TRIM59: ExTRI2; PMID 30932261
- TRMT112: ExTRI2; PMID 33385400
- TRPV6 (transient receptor potential cation channel subfamily V member 6): ExTRI2; PMID 34778726
- TSG101: ExTRI2; PMID 36124865
- TSR2: ExTRI2; PMID 21790011
- TSSK4: ExTRI2; PMID 34645797
- TUSC3: ExTRI2; PMID 26871953
- TXNDC12 (thioredoxin domain containing 12): ExTRI2; PMID 17333165
- TXNDC5 (thioredoxin domain containing 5): ExTRI2; PMID 28603283
- TXNRD1 (thioredoxin reductase 1): ExTRI2; PMID 17514770
- UBC: ExTRI2; PMID 8917096
- UBE2L3: ExTRI2; PMID 24091983
- UBE2N: ExTRI2; PMID 25503582
- UBE2V1: ExTRI2; PMID 26887372
- UCP3: ExTRI2; PMID 28214558
- USF1: ExTRI2; PMID 19686049
- USP10: ExTRI2; PMID 37436447
- USP13: ExTRI2; PMID 32228251
- USP50: ExTRI2; PMID 34976224
- VAV1: ExTRI2; PMID 27926862
- VAV2: ExTRI2; PMID 27926862
- VAV3: ExTRI2; PMID 27926862
- VMP1: ExTRI2; PMID 35903524
- VOPP1: ExTRI2; PMID 19890957, 23243056
- WNT1: ExTRI2, NTNU Curated; PMID 18461473
- WNT16: ExTRI2; PMID 32034308
- XCL1: ExTRI2; PMID 35792753
- XIST: ExTRI2; PMID 32947021
- ZFAND2A (zinc finger AN1-type containing 2A): ExTRI2; PMID 19747488
- ZNF382: ExTRI2; PMID 27110300
- ZNF687 (zinc finger protein 687): ExTRI2; PMID 36372390
